MNXR164311: reaction in the MetaNetX namespace

Reaction: pseudomonine = pre-pseudomonine
Mass and charge balanced.

The same reaction in each source database:
- MetaCyc RXN-19433: pre-pseudomonine => pseudomonine
- Rhea 77239: pre-pseudomonine = pseudomonine
- ModelSEED rxn46753: pre-pseudomonine = 2-hydroxy-N-[2-[2-(1H-imidazol-5-yl)ethyl]-5-methyl-3-oxo-1,2-oxazolidin-4-yl]benzamide
